Ortholog: G2/mitotic-specific cyclin-B2
KEGG ortholog K21770
Symbol: CCNB2

Pathways:
- FoxO signaling pathway (map04068)
- Cell cycle (map04110)
- Oocyte meiosis (map04114)
- p53 signaling pathway (map04115)
- Cellular senescence (map04218)
- Progesterone-mediated oocyte maturation (map04914)
- Human T-cell leukemia virus 1 infection (map05166)
- Human immunodeficiency virus 1 infection (map05170)

Functional classification:
- KEGG Orthology (KO) > Brite Hierarchies > Protein families: genetic information processing > DNA replication proteins
- KEGG Orthology (KO) > Brite Hierarchies > Protein families: genetic information processing > Chromosome and associated proteins
- DNA replication proteins > Eukaryotic type > DNA Replication Termination Factors > Prevention of re-replication factors
- Chromosome and associated proteins > Eukaryotic type > Centrosome formation proteins > Cyclins

Genes in model organisms:
- Homo sapiens (human): CCNB2
- Mus musculus (house mouse): Ccnb2
- Drosophila melanogaster (fruit fly): CycB
- Rattus norvegicus (rat): Ccnb2-ps2, Ccnb2
- Danio rerio (zebrafish): ccnb2

Cross-references:
- TC: 1.I.1.1

References:
- Bellanger S et al. Cyclin B2 suppresses mitotic failure and DNA re-replication in human somatic cells knocked down for both cyclins B1 and B2. Oncogene 26:7175-84 (2007) doi:10.1038/sj.onc.1210539
- Chapman DL and Wolgemuth DJ. Isolation of the murine cyclin B2 cDNA and characterization of the lineage and temporal specificity of expression of the B1 and B2 cyclins during oogenesis, spermatogenesis and early embryogenesis. Development 118:229-40 (1993) PMID:8375336
